MIBiG BGC0000211: chrysomycin

Organism: Streptomyces albaduncus (NCBI taxon 68172)
Biosynthetic class: PKS
Locus: FN565166.1
Annotation: completeness unknown, quality questionable.

Compounds
- chrysomycin: C27H28O9, 496.1733 Da; SMILES C[C@@H]1[C@@H]([C@@]([C@H]([C@@H](O1)C2=C3C(=C(C=C2)O)C(=CC4=C3OC(=O)C5=CC(=CC(=C54)OC)C)OC)O)(C)O)O; bioactivity: antibacterial, antiviral, cytotoxic; database ids pubchem:16219149

Genes, in cluster order
- chryX (CBH32079.1): putative spore-associated protein precursor
- chryF (CBH32080.1): putative polyketide ketoreductase. predicted role: biosynthetic, additional; domain order PKS_KR
- chryV (CBH32081.1): hypothetical protein
- chryH (CBH32082.1): putative oxidoreductase/NADH-dependent FMN reductase
- chryOI (CBH32083.1): putative FAD-dependent monooxygenase. predicted role: biosynthetic, additional
- chryG (CBH32084.1): putative cyclase. predicted role: biosynthetic, additional
- chryC1 (CBH32085.1): putative acyl carrier protein. predicted role: biosynthetic, additional; domain order ACP
- chryK (CBH32086.1): putative bifunctional cyclase/dehydratase. predicted role: biosynthetic, additional; domain order Polyketide_cyc2 - Polyketide_cyc2
- chryOIV (CBH32087.1): putative FAD-dependent monooxygenase. predicted role: biosynthetic, additional; domains Pyr_redox_2
- chryA (CBH32088.1): putative ketoacyl synthase (KSa). predicted role: biosynthetic; domain order PKS_KS(Iterative-KS)
- chryB (CBH32089.1): putative chain length factor (KSa). predicted role: biosynthetic; domain order PKS_KS(Iterative-KS)
- chryC (CBH32090.1): putative acyl carrier protein. predicted role: biosynthetic, additional; domain order ACP
- chryOIII (CBH32091.1): putative P450 monooxygenase. predicted role: biosynthetic, additional; domains p450
- chryY (CBH32092.1): putative ferredoxin
- chryP (CBH32093.1): putative malonyl-CoA carrier protein transacylase. predicted role: biosynthetic, additional; domain order PKS_AT
- chryQ (CBH32094.1): putative propionyl-CoA carrier protein transacylase. predicted role: biosynthetic, additional; domain order PKS_AT
- chryX1 (CBH32095.1): putative regulator
- chryX2 (CBH32096.1): putative two-component response regulator. predicted role: regulatory
- chryE (CBH32097.1): putative TDP-glucose-4,6-dehydratase. predicted role: biosynthetic, additional; domain order NAD_binding_4
- chryD (CBH32098.1): putative glucose-1-phosphate thymidylyltransferase. predicted role: biosynthetic, additional; domains NTP_transf_3
- chryJ (CBH32099.1): putative major facilitator superfamily permease
- chryX3 (CBH32100.1): putative marR family transcriptional regulator
- chryGT (CBH32101.1): putative C-glycosyltransferase. predicted role: biosynthetic, additional; domains MGT
- chryMT (CBH32102.1): putative O-methyltransferase. predicted role: biosynthetic, additional
- chryOII (CBH32103.1): putative anthrone monooxygenase
- chryRM (CBH32104.1): putative dehydrogenase and domain with unknown function. predicted role: biosynthetic, additional
- chryU (CBH32105.1): putative NDP-hexose 4-ketoreductase. predicted role: biosynthetic, additional; domains RmlD_sub_bind, Polysacc_synt_2
- chryCMT (CBH32106.1): putative C-methyltransferase
- chryX4 (CBH32107.1): putative hexokinase. predicted role: biosynthetic, additional
- chryL (CBH32108.1): putative NAD-dependent epimerase/dehydratase. predicted role: biosynthetic, additional; domains RmlD_sub_bind
- chryX5 (CBH32109.1): putative tetR family regulator. predicted role: regulatory
- chryX6 (CBH32110.1): putative tetR family transcriptional regulator
- chryX7 (CBH32111.1): hypothetical protein
- chryX8 (CBH32112.1): putative tetR family regulator. predicted role: regulatory
- chryX9 (CBH32113.1): putative acyl-CoA dehydrogenase. predicted role: biosynthetic, additional; domains Acyl-CoA_dh_M, Acyl-CoA_dh_1

References: PMID 20140934